Pathway figure: Proposed potential mechanism of the cardol-induced apoptotic pathway in SW620 cells
Paper: Molecular mechanism of cardol, isolated from Trigona incisa stingless bee propolis, induced apoptosis in the SW620 human colorectal cancer cell line. Paula Mariana Kustiawan, et al. BMC Pharmacol Toxicol. 2017;18:32. PMC5418687, F8

Caption: The proposed potential mechanism of the cardol-induced apoptotic pathway in SW620 cells
